Automatic matches of the figure's words to Homo sapiens gene names (unchecked): LBP, CD14, MAL, MYD88, IRAK1, TBK1, IK, TRAF6, TAB1, TAB2, IRF3, TLR4

Caption: Overview of TLR4 and JAK/STAT signalling pathway adopted from previous experimental studies and databases associated with signalling pathways , –. TLR4 activates two separate signalling pathways, including MyD88 and TRIF dependent pathways . TIRAP/Mal and TRAM are recruited by TLR4 as adaptor proteins to activate MyD88 and TRIF dependent pathways, respectively , . Following MYD88 activation, IRAK4 is phosphorylated by MyD88-MAL complex, which ultimately results in the phosphorylation of IRAK1 protein. Phosphorylated IRAK1 activates TRAF6 which after forming a complex with TAK1-TAB1/2 activates Iκκ complex . Iκκα and Iκκβ catalyse the phosphorylation of IκB, resulting in its dissociation from NFκB. Afterwards NFκB translocate into nucleus and transcribes PICyts which results in the subsequent induction of SOCS-1 , . Along with PICyts, SARM and A20 are also transcribed by NFκB which inhibit TRIF and TRAF6, respectively , . Interaction of SOCS-1 with MAL results in its polyubiquitylation and degradation of MAL . SOCS-1 also result in the degradation of NFκB after binding with its p65 subunit . Moreover, it is also responsible for inhibiting PICyts mediated JAK/STAT signalling . The alternate pathway for the MyD88 independent induction of NFκB is TRIF which associates with RIP-1 and induce TRAF6 . Cytoplasmic domain of TLR4 associates with TRAM and TRIF, and interacts with a complex of TBK1 and Iκκi to induce phosphorylation of IRF3 . After dimerization, phosphorylated IRF3 translocate into nucleus which results in the production of type I IFNs. IFN-β is responsible for the downregulation of PICyts through a shift of TH1 to TH2 responses and induce immune regulation. Recently SOCS-1 mediated downregulation of IFN-β has been observed .
Paper: Formal Modelling of Toll like Receptor 4 and JAK/STAT Signalling Pathways: Insight into the Roles of SOCS-1, Interferon-β and Proinflammatory Cytokines in Sepsis. Rehan Zafar Paracha, et al. PLoS One. 2014;9(9):e108466. PMC4185881, F1
Pathway figure: Formal Modelling of Toll like Receptor 4 and JAK/STAT Signalling Pathways: Insight into the Roles of SOCS-1, InterferonB and Proinflammatory Cytokines in Sepsis
